Complex: Sro1p/Sec4p/Sec9p complex
Organism: Saccharomyces cerevisiae S288C
Source: CYC2008 curated catalogue

Subunits:
SEC4
SEC9
SRO7

Method: Affinity Capture-Western,Reconstituted Complex,Affinity Capture-MS
References: PMID 16390997